SynGO synapse annotation of Hspa8
Organism: Mus musculus
Type: Gene Ontology causal activity model
Rationale: In this paper CSPalpha is shown to regulate the protein stability of SNAP25. This activity is mediated by Hsc70 and SGT. Fig.5: "CSPα binds to monomeric SNAP-25 through Hsc70." Fig.6: "The CSPα-Hsc70-SGT complex chaperones SNAP-25 and enhances its incorporation into SNARE complexes in vitro." 29/01/2018 Pim - Although the data in Fig.6 show the direct role of SGT-alpha (small glutamine-rich tetratricopeptide repeat protein alpha) in the chaperoning in a cell free system. The relevance for and occurence in vivo is suggested by the IP data in Fig.5. Here SNAP-25 IP resulted in selective CSPα, Hsc70 and SGT or SNARE proteins pulldown from brain homogenates. - Effects on synaptic transmission is not shown in these or other data since the CSP KO is lethal. A role in SV exocytosis is proposed by the authors. This may be a reasonable inference, but I decided not to annotate to term 'regulation of synaptic vesicle exocytosis'.. Experimental description: Fig.5: "Immunoprecipitation analysis of protein complexes in the brain of wild-type mice." - Species of overexpressed protein Hsc70 not stated in the paper.

Annotated activities:
1. activity of Hspa8 [PMID 21151134]
   part of: protein folding (occurs in presynapse) [PMID 21151134]
2. activity of Hspa8 [PMID 21151134]
   part of: protein folding (occurs in presynapse (part of brain)) [PMID 21151134]

Gene products: Hspa8